Tricarboxylic acid cycle in Nocardia farcinica (strain IFM 10152)

Class: Carbohydrate metabolism

Sub-pathway: succinate from succinyl-CoA (ligase route)
Step 1 of 1: Succinate--CoA ligase [ADP-forming] subunit beta, gene sucC (NFA_49910), UniProt Q5YPP8, EC 6.2.1.5
  succinyl-CoA + ADP + phosphate => succinate + ATP + CoA [RHEA:17661]
  succinyl-CoA + GDP + phosphate => GTP + succinate + CoA [RHEA:22120]
  Cofactors: Mg(2+)
  Function: Succinyl-CoA synthetase functions in the citric acid cycle (TCA), coupling the hydrolysis of succinyl-CoA to the synthesis of either ATP or GTP and thus represents the only step of substrate-level phosphorylation in the TCA. The beta subunit provides nucleotide specificity of the enzyme and binds the substrate succinate, while the binding sites for coenzyme A and phosphate are found in the alpha subunit.
  Evidence for the pathway: by sequence model
